Kinetic measurements of one enzymatic reaction
Apium graveolens: glyceraldehyde-3-phosphate dehydrogenase (NADP+) (EC 1.2.1.9), Q9SNX8.
  - forward direction; tissue leaf; rate law Michaelis-Menten; pH 8.5, 30 °C; Km(beta-Nicotinamide adenine dinucleotide-2', 3'-cyclic monophosphate) 8e-05 M, concentration(D-Glyceraldehyde 3-phosphate) 0.0012 M, Vmax 0.0003567 katal g^-1, Vmax/Km(beta-Nicotinamide adenine dinucleotide-2', 3'-cyclic monophosphate) 9e+05 M^-1 s^-1, concentration(beta-Nicotinamide adenine dinucleotide-2', 3'-cyclic monophosphate) 1e-06 to 0.0005 M

Reaction: D-Glyceraldehyde 3-phosphate + H2O + beta-Nicotinamide adenine dinucleotide-2', 3'-cyclic monophosphate <-> Glycerate 3-phosphate + H+ + Reduced beta-nicotinamide adenine dinucleotide-2', 3'-cyclic monophosphate (SABIO-RK)
MetaNetX Reaction: MNXR132484